MNXR200142: reaction in the MetaNetX namespace

Reaction: L-homoserine lactone + H2O = H(+) + L-homoserine
Mass and charge balanced.

The same reaction in each source database:
- MetaCyc RXN-23584: L-homoserine lactone + H2O => L-homoserine + H+
